Pathway figure: An engineered eukaryotic protein glycosylation pathway in Escherichia coli
Paper: An engineered eukaryotic protein glycosylation pathway in Escherichia coli. Juan D. Valderrama-Rincon, et al. Nat Chem Biol. ;8(5):434-436. PMC3449280, Figure 1
Text mining of the figure suggests these Homo sapiens genes: ALG13, ALG1, AIG1

Caption: Schematic of the synthetic pathway for synthesis of a trimannosyl core glycan and transfer to acceptor sites in target proteins. Enzyme names in black are native to E. coli; enzyme names in red are heterologous. See text for details. Glycan in brackets to the right of open arrows depicts terminally sialylated structure common in human glycoproteins, but outside the scope of this study.
